Organism: Homo sapiens

Receptors in cell-cell communication lists:
SLC6A3 (Sodium-dependent dopamine transporter): listed by NeuronChatDB; Neurotransmitter

Ligand: DA (made or released through uptake)